NTSR1 (neurotensin receptor 1 (high affinity))
Signalling relations curated in SPIKE. Organism: Homo sapiens.

Member of: Rhodopsin-beta (family)